Glycosyl transferases group 1 domain containing
Organism: Homo sapiens
Source: HGNC, mainclass

Members (9):
ALG1, ALG11, ALG1L2, ALG2, GLT1D1, GTDC1, GYS1, GYS2, PIGA